Disease: Myotonic dystrophy
KEGG disease H00568
Category: Nervous system disease; Musculoskeletal disease

Myotonic dystrophy (DM) is a complex multisystemic disorder linked to two different genetic loci. DM1 is caused by an expansion of a CTG repeat located in the 3' untranslated region (UTR) of DMPK. DM2 is caused by an unstable CCTG repeat in intron 1 of ZNF9. Therefore, both DMs are caused by a repeat expansion in a region transcribed into RNA but not translated into protein. The mutant RNA transcripts aberrantly affect the splicing of the same target RNAs, such as chloride channel 1 (ClC-1) and insulin receptor (INSR), resulting in their shared myotonia and insulin resistance. Affected individuals express highly heterogeneous, multisystemic symptoms including myotonia (muscle hyperexcitability), progressive muscle weakness and wasting, cataract development, testicular atrophy, and cardiac conduction defects. It has an autosomal dominant mode of inheritance and disease severity generally correlates with repeat length.

Genes
- (DM1) DMPK (DM1 protein kinase)
- (DM2) CNBP (CCHC-type zinc finger nucleic acid binding protein)

Classification
- Human diseases in ICD-11 classification > 08 Diseases of the nervous system > Diseases of neuromuscular junction or muscle > Primary disorders of muscles > 8C71  Myotonic disorders

Cross-references
- ICD-11: 8C71.0
- MeSH: D009223
- OMIM: 160900 602668

References
- Cho DH and Tapscott SJ. Myotonic dystrophy: emerging mechanisms for DM1 and DM2. Biochim Biophys Acta 1772:195-204 (2007) doi:10.1016/j.bbadis.2006.05.013
- Ashizawa T and Sarkar PS. Myotonic dystrophy types 1 and 2. Handb Clin Neurol 101:193-237 (2011) doi:10.1016/B978-0-08-045031-5.00015-3
- Boucher CA et al. A novel homeodomain-encoding gene is associated with a large CpG island interrupted by the myotonic dystrophy unstable (CTG)n repeat. Hum Mol Genet 4:1919-25 (1995) PMID:8595416 [DM1]
- Liquori CL et al. Myotonic dystrophy type 2 caused by a CCTG expansion in intron 1 of ZNF9. Science 293:864-7 (2001) PMID:11486088 [DM2]
